PALS1 (membrane protein, palmitoylated 5 (MAGUK p55 subfamily member 5))
Signalling relations curated in SPIKE. Organism: Homo sapiens.

Interacts with: PATJ (IP) [PMID 11927608]; CRB1 (IP) [PMID 11927608]